IL17F: pathway-derived functional interactions
Reactome functional interaction network. Organism: Homo sapiens.

IL17F is acted on by [activation, same complex, shared input] IL17RA.
IL17F is functionally linked, without direction, to [same complex, shared input] IL17RC.
IL17F is functionally linked, without direction, to [same complex] IL17A.